Automatic matches of the figure's words to Homo sapiens gene names (unchecked): IRF6, TLR1, TLR2, TLR3, TLR4, TLR5, TLR6, TLR7, TLR8, TLR9, TLR10, TRIM69, TICAM1, NFKB1, IFN1@, IFNA1, IFNA2, IFNA17, IFNA4, IFNA5, IFNA6, IFNA7, IFNA8, IFNA10, IFNA13, IFNA14, IFNA16, IFNA21, IFNB1, IFNAR1, IFNAR2, CH25H, PTMS

Caption: An overview of the antiviral pathway of 25-hydroxycholesterol (25HC). A: Process of viral infection. Enveloped viruses invade through fusion and endocytosis, whereas naked viruses enter the cell through endocytosis. The vesicles of some viruses rely on the endosomal pathway, which requires fusion with late endosome/lysosome to release viral nucleic acid into the cytoplasm. Subsequently, viral nucleic acid synthesizes proteins to assemble virions, a process in which some proteins mature through post-translational modifications (PTMs). B: Activation of interferon (IFN) stimulated genes-cholesterol-25-hydroxylase (CH25H) antiviral pathway relying on the IFN signaling pathway. After induction by viral dsRNA/LPS/Poly (I:C), Toll-like receptors 3/4 recruits an adaptor protein, Toll/IL-1R domain-containing adaptor-inducing IFN β, to dimerize with it and stimulate expression of IFN α/β. IFN α/β binds to the IFN α receptor and promotes the expression of CH25H via the JAK-STAT pathway to catalyze cholesterol to 25HC. C: Antiviral pathways of 25HC. First, 25HC alters cholesterol homeostasis to impede viral internalization and the release of viral nucleic acids. Second, 25HC disturbs the PTMs of proteins, causing the formation of abnormal viral protein.
Paper: Studies in the antiviral molecular mechanisms of 25-hydroxycholesterol: Disturbing cholesterol homeostasis and post-translational modification of proteins. Shijie Mao, et al. Eur J Pharmacol. 2022 Jul 5;926:175033-175033. PMC9119167, F1
Pathway figure: Studies in the antiviral molecular mechanisms of 25-hydroxycholesterol: Disturbing cholesterol homeostasis and post-translational modification of proteins
